Protein lipoylation via endogenous pathway in Acidithiobacillus ferrooxidans (strain ATCC 53993 / BNL-5-31) (Leptospirillum ferrooxidans (ATCC 53993))

Class: Protein modification

Sub-pathway: protein N(6)-(lipoyl)lysine from octanoyl-[acyl-carrier-protein]
Step 2 of 2: Lipoyl synthase, gene lipA (Lferr_2200), UniProt B5EMR4, EC 2.8.1.8
  [[Fe-S] cluster scaffold protein carrying a second [4Fe-4S](2+) cluster] + N(6)-octanoyl-L-lysyl-[protein] + 2 oxidized [2Fe-2S]-[ferredoxin] + 2 S-adenosyl-L-methionine + 4 H(+) = [[Fe-S] cluster scaffold protein] + N(6)-[(R)-dihydrolipoyl]-L-lysyl-[protein] + 4 Fe(3+) + 2 hydrogen sulfide + 2 5'-deoxyadenosine + 2 L-methionine + 2 reduced [2Fe-2S]-[ferredoxin] [RHEA:16585]
  Cofactors: [4Fe-4S] cluster
  Location: Cytoplasm
  Evidence for the pathway: by sequence model
